iAPECO1_1312: Biomass and maintenance functions
Organism: Escherichia coli APEC O1
4 reactions and 1 gene.

- 0.000223 10-Formyltetrahydrofolate [cytosol] + 0.000223 2-Demethylmenaquinol 8 [cytosol] + 2.5e-05 [2Fe-2S] iron-sulfur cluster [cytosol] + 0.000248 [4Fe-4S] iron-sulfur cluster [cytosol] + 0.000223 5-Methyltetrahydrofolate [cytosol] + 0.000279 Acetyl-CoA [cytosol] + 0.000223 Adenosylcobalamin [cytosol] + 0.499149 L-Alanine [cytosol] + 0.000223 S-Adenosyl-L-methionine [cytosol] + 0.28742 L-Arginine [cytosol] + 0.234232 L-Asparagine [cytosol] + 0.234232 L-Aspartate [cytosol] + 54.12 ATP [cytosol] + 0.000116 Bis-molybdopterin guanine dinucleotide [cytosol] + 2e-06 Biotin [cytosol] + 0.004952 Calcium [cytosol] + 0.000223 Chorismate [cytosol] + 0.004952 Chloride [cytosol] + 0.002944 Cardiolipin (tetrahexadecanoyl, n-C16:0) [periplasm] + 0.00229 Cardiolipin (tetrahexadec-9-enoyl, n-C16:1) [periplasm] + 0.00118 Cardiolipin (tetraoctadec-11-enoyl, n-C18:1) [periplasm] + 0.000168 CoA [cytosol] + 2.4e-05 Co2+ [cytosol] + 0.008151 Core oligosaccharide lipid A [extracellular space] + 0.129799 CTP [cytosol] + 0.000674 Copper [cytosol] + 0.088988 L-Cysteine [cytosol] + 0.024805 DATP [cytosol] + 0.025612 DCTP [cytosol] + 0.025612 DGTP [cytosol] + 0.024805 DTTP [cytosol] + 0.000223 Enterochelin [cytosol] + 0.000223 FAD [cytosol] + 0.006388 Fe2+ [cytosol] + 0.007428 Iron (Fe3+) [cytosol] + 0.255712 L-Glutamine [cytosol] + 0.255712 L-Glutamate [cytosol] + 0.595297 Glycine [cytosol] + 0.154187 Glycogen [cytosol] + 0.000223 Reduced glutathione [cytosol] + 0.209121 GTP [cytosol] + 48.7529 H2O [cytosol] + 0.000223 Heme O [cytosol] + 0.092056 L-Histidine [cytosol] + 0.282306 L-Isoleucine [cytosol] + 0.18569 Potassium [cytosol] + 0.437778 L-Leucine [cytosol] + 3e-06 Lipoate (protein bound) [cytosol] + 0.333448 L-Lysine [cytosol] + 3.1e-05 Malonyl CoA [cytosol] + 0.149336 L-Methionine [cytosol] + 0.008253 Magnesium [cytosol] + 0.000223 5,10-Methylenetetrahydrofolate [cytosol] + 0.000658 Manganese [cytosol] + 7e-06 Molybdate [cytosol] + 7e-06 Molybdopterin cytosine dinucleotide [cytosol] + 7e-06 Molybdopterin guanine dinucleotide [cytosol] + 0.000223 Menaquinol 8 [cytosol] + 0.001345 Two linked disacharide tripeptide murein units (uncrosslinked, middle of chain) [periplasm] + 0.000605 Two disacharide linked murein units, tripeptide crosslinked tetrapeptide (A2pm->D-ala) (middle of chain) [periplasm] + 0.005381 Two linked disacharide tetrapeptide murein units (uncrosslinked, middle of chain) [periplasm] + 0.005448 Two disacharide linked murein units, tetrapeptide corsslinked tetrapeptide (A2pm->D-ala) (middle of chain) [periplasm] + 0.000673 Three disacharide linked murein units (tetrapeptide crosslinked tetrapeptide (A2pm->D-ala) & tetrapeptide corsslinked tetrapeptide (A2pm->D-ala)) (middle of chain) [periplasm] + 0.001787 NAD+ [cytosol] + 4.5e-05 NADH [cytosol] + 0.000112 NADP+ [cytosol] + 0.000335 NADPH [cytosol] + 0.012379 Ammonium [cytosol] + 0.000307 Nickel [cytosol] + 0.012366 Phosphatidylethanolamine (dihexadecanoyl, n-C16:0) [cytosol] + 0.031798 Phosphatidylethanolamine (dihexadecanoyl, n-C16:0) [periplasm] + 0.009618 Phosphatidylethanolamine (dihexadec-9enoyl, n-C16:1) [cytosol] + 0.024732 Phosphatidylethanolamine (dihexadec-9enoyl, n-C16:1) [periplasm] + 0.004957 Phosphatidylethanolamine (dioctadec-11-enoyl, n-C18:1) [cytosol] + 0.012747 Phosphatidylethanolamine (dioctadec-11-enoyl, n-C18:1) [periplasm] + 0.005707 Phosphatidylglycerol (dihexadecanoyl, n-C16:0) [cytosol] + 0.004892 Phosphatidylglycerol (dihexadecanoyl, n-C16:0) [periplasm] + 0.004439 Phosphatidylglycerol (dihexadec-9-enoyl, n-C16:1) [cytosol] + 0.003805 Phosphatidylglycerol (dihexadec-9-enoyl, n-C16:1) [periplasm] + 0.002288 Phosphatidylglycerol (dioctadec-11-enoyl, n-C18:1) [cytosol] + 0.001961 Phosphatidylglycerol (dioctadec-11-enoyl, n-C18:1) [periplasm] + 0.180021 L-Phenylalanine [cytosol] + 0.000223 Protoheme [cytosol] + 0.214798 L-Proline [cytosol] + 0.03327 Putrescine [cytosol] + 0.000223 Pyridoxal 5'-phosphate [cytosol] + 0.000223 Ubiquinol-8 [cytosol] + 0.000223 Riboflavin [cytosol] + 0.209684 L-Serine [cytosol] + 0.000223 Siroheme [cytosol] + 0.004126 Sulfate [cytosol] + 0.006744 Spermidine [cytosol] + 9.8e-05 Succinyl-CoA [cytosol] + 0.000223 5,6,7,8-Tetrahydrofolate [cytosol] + 0.000223 Thiamine diphosphate [cytosol] + 0.246506 L-Threonine [cytosol] + 0.055234 L-Tryptophan [cytosol] + 0.133993 L-Tyrosine [cytosol] + 5.5e-05 Undecaprenyl diphosphate [cytosol] + 0.140101 UTP [cytosol] + 0.411184 L-Valine [cytosol] + 0.000324 Zinc [cytosol] => 53.95 ADP [cytosol] + 53.95 H+ [cytosol] + 53.9459 Phosphate [cytosol] + 0.749831 Diphosphate [cytosol]. E. coli biomass objective function (iJO1366) - WT - with 53.95 GAM estimate, no gene assigned. MetaNetX MNXR142680.
- 0.000223 10-Formyltetrahydrofolate [cytosol] + 2.6e-05 [2Fe-2S] iron-sulfur cluster [cytosol] + 0.000223 2-Octaprenyl-6-hydroxyphenol [cytosol] + 0.00026 [4Fe-4S] iron-sulfur cluster [cytosol] + 0.513689 L-Alanine [cytosol] + 0.000223 S-Adenosyl-L-methionine [cytosol] + 0.295792 L-Arginine [cytosol] + 0.241055 L-Asparagine [cytosol] + 0.241055 L-Aspartate [cytosol] + 54.1248 ATP [cytosol] + 0.000122 Bis-molybdopterin guanine dinucleotide [cytosol] + 2e-06 Biotin [cytosol] + 0.005205 Calcium [cytosol] + 0.005205 Chloride [cytosol] + 0.000576 CoA [cytosol] + 2.5e-05 Co2+ [cytosol] + 0.133508 CTP [cytosol] + 0.000709 Copper [cytosol] + 0.09158 L-Cysteine [cytosol] + 0.026166 DATP [cytosol] + 0.027017 DCTP [cytosol] + 0.027017 DGTP [cytosol] + 0.026166 DTTP [cytosol] + 0.000223 FAD [cytosol] + 0.006715 Fe2+ [cytosol] + 0.007808 Iron (Fe3+) [cytosol] + 0.26316 L-Glutamine [cytosol] + 0.26316 L-Glutamate [cytosol] + 0.612638 Glycine [cytosol] + 0.215096 GTP [cytosol] + 48.6015 H2O [cytosol] + 0.094738 L-Histidine [cytosol] + 0.290529 L-Isoleucine [cytosol] + 0.195193 Potassium [cytosol] + 0.019456 KDO(2)-lipid IV(A) [extracellular space] + 0.450531 L-Leucine [cytosol] + 0.343161 L-Lysine [cytosol] + 0.153686 L-Methionine [cytosol] + 0.008675 Magnesium [cytosol] + 0.000223 5,10-Methylenetetrahydrofolate [cytosol] + 0.000691 Manganese [cytosol] + 7e-06 Molybdate [cytosol] + 0.013894 Two disacharide linked murein units, pentapeptide crosslinked tetrapeptide (A2pm->D-ala) (middle of chain) [periplasm] + 0.001831 NAD+ [cytosol] + 0.000447 NADP+ [cytosol] + 0.013013 Ammonium [cytosol] + 0.000323 Nickel [cytosol] + 0.017868 Phosphatidylethanolamine (dihexadecanoyl, n-C16:0) [cytosol] + 0.045946 Phosphatidylethanolamine (dihexadecanoyl, n-C16:0) [periplasm] + 0.054154 Phosphatidylethanolamine (dihexadec-9enoyl, n-C16:1) [cytosol] + 0.02106 Phosphatidylethanolamine (dihexadec-9enoyl, n-C16:1) [periplasm] + 0.185265 L-Phenylalanine [cytosol] + 0.000223 Protoheme [cytosol] + 0.221055 L-Proline [cytosol] + 0.000223 Pyridoxal 5'-phosphate [cytosol] + 0.000223 Riboflavin [cytosol] + 0.215792 L-Serine [cytosol] + 0.000223 Siroheme [cytosol] + 0.004338 Sulfate [cytosol] + 0.000223 5,6,7,8-Tetrahydrofolate [cytosol] + 0.000223 Thiamine diphosphate [cytosol] + 0.253687 L-Threonine [cytosol] + 0.056843 L-Tryptophan [cytosol] + 0.137896 L-Tyrosine [cytosol] + 5.5e-05 Undecaprenyl diphosphate [cytosol] + 0.144104 UTP [cytosol] + 0.423162 L-Valine [cytosol] + 0.000341 Zinc [cytosol] => 53.95 ADP [cytosol] + 53.95 H+ [cytosol] + 53.9457 Phosphate [cytosol] + 0.773903 Diphosphate [cytosol]. E. coli biomass objective function (iJO1366) - core - with 53.95 GAM estimate, no gene assigned. MetaNetX MNXR142681.
- ATP + H2O => ADP + H+ + Phosphate in the cytosol. ATP maintenance requirement (EC 3.6.1.5, 3.6.3.34, 3.6.3.20, 3.6.3.53, 3.6.3.8, 3.6.3.32, 3.6.4.12, 3.6.3.48, 3.6.3.40, 3.6.3.9, 3.6.3.23, 3.6.3.22, 3.6.3.54, 3.6.3.1, 3.6.1.8, 3.6.3.29, 3.6.3.17, 3.6.3.50, 3.6.3.39, 3.6.3.19, 3.6.3.4, 3.6.3.35, 3.6.3.16, 3.6.4.4, 3.6.3.37, 3.6.4.8, 3.6.3.31, 3.6.3.6, 3.6.4.5, 3.6.3.52, 3.6.3.2, 3.6.3.14, 3.6.3.51, 3.6.3.25, 3.6.3.38, 3.6.3.33, 3.6.3.43, 3.6.4.10, 3.6.4.13, 3.6.3.3, 3.6.3.10, 3.6.3.24, 3.6.3.44, 3.6.3.15, 3.6.3.5, 3.6.1.3, 3.6.1.15, 3.6.4.2, 3.6.4.3, 3.6.3.42, 3.6.3.11, 3.6.3.28, 3.6.3.30, 3.6.4.1, 3.6.4.11, 3.6.3.47, 3.6.4.6, 3.6.3.36, 3.6.3.21, 3.6.3.12, 3.6.3.18, 3.6.3.26, 3.6.3.27, 3.6.3.7, 3.6.4.9, 3.6.4.7, 3.6.3.46, 3.6.3.41, 3.6.3.49), no gene assigned. Rhea 13066, 13065; KEGG R00086; MetaNetX MNXR96131.
- ATP + H2O => ADP + H+ + Phosphate in the cytosol. Nucleoside-triphosphatase (ATP) (EC 3.6.1.5, 3.6.3.34, 3.6.3.20, 3.6.3.53, 3.6.3.8, 3.6.3.32, 3.6.4.12, 3.6.3.48, 3.6.3.40, 3.6.3.9, 3.6.3.23, 3.6.3.22, 3.6.3.54, 3.6.3.1, 3.6.1.8, 3.6.3.29, 3.6.3.17, 3.6.3.50, 3.6.3.39, 3.6.3.19, 3.6.3.4, 3.6.3.35, 3.6.3.16, 3.6.4.4, 3.6.3.37, 3.6.4.8, 3.6.3.31, 3.6.3.6, 3.6.4.5, 3.6.3.52, 3.6.3.2, 3.6.3.14, 3.6.3.51, 3.6.3.25, 3.6.3.38, 3.6.3.33, 3.6.3.43, 3.6.4.10, 3.6.4.13, 3.6.3.3, 3.6.3.10, 3.6.3.24, 3.6.3.44, 3.6.3.15, 3.6.3.5, 3.6.1.3, 3.6.1.15, 3.6.4.2, 3.6.4.3, 3.6.3.42, 3.6.3.11, 3.6.3.28, 3.6.3.30, 3.6.4.1, 3.6.4.11, 3.6.3.47, 3.6.4.6, 3.6.3.36, 3.6.3.21, 3.6.3.12, 3.6.3.18, 3.6.3.26, 3.6.3.27, 3.6.3.7, 3.6.4.9, 3.6.4.7, 3.6.3.46, 3.6.3.41, 3.6.3.49), encoded by APECO1_RS24210. Rhea 13066, 13065; KEGG R00086; MetaNetX MNXR96131.